Caption: Model for the role of CPL1. A, Role of CPL1 in root-shoot distribution. CPL1 in the stele likely promotes the root-to-shoot transport of and attenuates the deficiency signal in shoots. Communication between different cell types in shoot tissues is omitted in this model. B, Coregulation of a subset of osmotic stress/ response genes by and deficiency signals and its attenuation by CPL1. Solid and broken arrows indicate pathways that operate during deficiency and in the presence of , respectively. White bars indicate the repression activity of CPL1, which is absent in cpl1 mutants. CPL1 attenuates the deficiency signaling pathway upstream of FIT and group Ib bHLH. Direct targets of CPL1 in the pathways are currently unknown. B3 family transcription factors up-regulate the expression of a subset of osmotic stress/-responsive genes through the RY motif in response to deficiency and signaling. also promotes gene expression via the -responsive element. When levels are elevated, the enhanced expression of -responsive genes causes slow growth, which inhibits the expression of utilization genes.
Paper: Loss of Function of Arabidopsis C-Terminal Domain Phosphatase-Like1 Activates Iron Deficiency Responses at the Transcriptional Level. Emre Aksoy, et al. Plant Physiol. 2013 Jan;161(1):330-345. PMC3532264, F12
Pathway figure: Model for the role of CPL1
